# MOZ3 histone acetyltransferase complex
Organism: Homo sapiens
Complex Portal accession: CPX-736
Also called: KIAA1286:ING5:KAT6A:MEAF6 complex; BRPF3:ING5:KAT6A:CENP-28 complex; BRPF3:ING5:KAT6A:EAF6 complex; BRPF3:ING5:MOZ:MEAF6 complex; BRPF3:ING5:MYST3:MEAF6 complex; BRPF3:ING5:RUNXBP2:MEAF6 complex; BRPF3:ING5:ZNF220:MEAF6 complex; MOZ HAT complex

Regulates chromatin modification and structure via histone acetylation. The MOZ3 complex is a histone H4-specific acetyltransferase which acetylates free histones H3, H4, H2A and H2B and has been shown to control expression of HOX genes. The complex is a strong co-activator of the RUNX transcription factors, the master regulators of hematopoiesis and is required for the development and maintenance of hematopoietic stem cells.

Properties: The BRPF3 subunit acts as a scaffold protein for this complex. The ING5 subunit has a PHD-type zinc finger that mediates binding to histone H3 methylated at lysine 4 (H3K4me3), which appears to stimulate the activity of this complex. Histone acetylation by KAT6A increases the affinity of the MOZ HAT complex for chromatin through binding of the BRPF3 bromodomain and KAT6A PHD12 to the acetyllysine modifications, thus creating a positive feedback loop, increasing acetylation of chromatin and up-regulating gene expression.

Gene Ontology: MOZ/MORF histone acetyltransferase complex (GO:0070776); histone acetyltransferase activity (GO:0004402); regulation of transcription, DNA-templated (GO:0006355); nucleus (GO:0005634); regulation of developmental process (GO:0050793); regulation of hemopoiesis (GO:1903706)

Components:
- ING5 (Inhibitor of growth protein 5, UniProt Q8WYH8)
- KAT6A (Histone acetyltransferase KAT6A, UniProt Q92794)
- MEAF6 (Chromatin modification-related protein MEAF6, UniProt Q9HAF1)
- BRPF3 (Bromodomain and PHD finger-containing protein 3, UniProt Q9ULD4)

Disease: Chromosomal aberrations involving KAT6A may be a cause of acute myeloid leukemias. Translocation t(8;16)(p11;p13) with CREBBP Translocation t(8;22)(p11;q13) with EP300. KAT6A-CREBBP may induce leukemia by inhibiting RUNX1-mediated transcription. Inversion inv(8)(p11;q13) generates the KAT6A-NCOA2 oncogene, which consists of the N-terminal part of KAT6A and the C-terminal part of NCOA2/TIF2. KAT6A-NCOA2 binds to CREBBP and disrupts its function in transcription activation. (EFO:0000222): Clonal expansion of myeloid blasts in bone marrow, blood, and other tissue. Myeloid leukemias develop from changes in cells that normally produce neutrophils; basophils;eosinophils; and monocytes.; A chromosomal aberration involving KAT6A is a cause of therapy-related myelodysplastic syndrome. Translocation t(2;8)(p23;p11.2) with ASXL2 generates a KAT6A-ASXL2 fusion protein (EFO:1000575): myelodysplastic syndromes (EFO:0000198) arising as a result of the mutagenic effect of chemotherapy agents and/or radiation that are used for the treatment of neoplastic or non-neoplastic disorders. Myelodysplastic syndrome is a clonal hematopoietic disorder characterized by dysplasia and ineffective hematopoiesis in one or more of the hematopoietic cell lines. The dysplasia may be accompanied by an increase in myeloblasts, but the number is less than 20%, which, according to the WHO guidelines, is the requisite threshold for the diagnosis of acute myeloid leukemia. It may occur de novo or as a result of exposure to alkylating agents and/or radiotherapy; Intellectual disability, autosomal dominant 32 (HP:0001249): formerly referred to as mental retardation, a disorder characterized by significantly below average general intellectual functioning associated with impairments in adaptive behavior and manifested during the developmental period. MRD32 patients manifest intellectual disability, dysmorphic facial features, delayed psychomotor development, and lack of speech.
EC: 2.3.1.48
Reactome: R-HSA-3318490
hu.MAP: huMAP3_03602.1, huMAP3_08842.1
Evidence: biological system reconstruction evidence based on inference from background scientific knowledge used in manual assertion (ECO:0005547)
References: PMID 16387653, PMID 18794358, PMID 24633655